Rhizocticin B
KEGG compound C17940

[Properties]
* Formula: C16H31N6O7P
* Exact mass: 450.1992
* Mol weight: 450.43

[Reactions]
* Phosphonoacetaldehyde <=> Rhizocticin B (R08883)

[Pathways]
* Phosphonate and phosphinate metabolism (map00440)

[Cross-references]
* PubChem: 96024161
* NIKKAJI: J2.713.868C
